Glutamate metabolism in Synechocystis sp. PCC 6803
Subsystem of iSynCJ816, a genome-scale metabolic model of Synechocystis sp. PCC 6803. It holds 3 reactions and 6 genes.
The model file names no subsystems; reactions are grouped by the subsystem or pathway that their identifiers have in BiGG, VMH, KEGG or MetaCyc, so a group may be only a fragment of its pathway.

1. Glutamate synthase  NADH2 (GLUSx), EC 1.4.1.14
   2-Oxoglutarate + L-Glutamine + H+ + Nicotinamide adenine dinucleotide - reduced → 2 L-Glutamate + Nicotinamide adenine dinucleotide  (cytosol)
   Genes: gltD and SGL_RS04160
   Rhea 13753, 13755; KEGG R00093; MetaNetX MNXR100289

2. Glutamate Decarboxylase (GLUDC), EC 4.1.1.15
   L-Glutamate + H+ → 4-Aminobutanoate + CO2  (cytosol)
   Genes: SGL_RS04385
   Rhea 17787, 17785; KEGG R00261; MetaNetX MNXR95942

3. Glutamyl-tRNA(Gln) amidotransferase (GLNTRAT), EC 6.3.5.7
   ATP C10H12N5O13P3 + L-Glutamine + L-Glutamyl-tRNA(Gln) + H2O → ADP C10H12N5O10P2 + L-Glutaminyl-tRNA(Gln) + L-Glutamate + H+ + Phosphate  (cytosol)
   Genes: gatB and gatC and gatA
   KEGG R03905; MetaNetX MNXR100256

Genes: gltD, SGL_RS04160, SGL_RS04385, gatB, gatC, gatA